TAS2R50
Class: G protein-coupled receptor
Family: Taste 2 receptors
Genes: human TAS2R50

Ligands:
1. amarogentin (agonist; human; PMID 19817411)
2. andrographolide (agonist; pEC50 4.6; human; PMID 19817411)